5'-fluoro-5'-deoxyadenosine
Mus musculus, Comparative Toxicogenomics Database, MeSH C514925

5'-fluoro-5'-deoxyadenosine results in increased expression of protein:
- Trp53 (PMID 35866996)

Interactions in context:
- 5'-fluoro-5'-deoxyadenosine inhibits the reaction [pifithrin-beta results in decreased expression of TRP53 protein] (PMID 35866996)
- pifithrin-beta inhibits the reaction [5'-fluoro-5'-deoxyadenosine results in increased expression of TRP53 protein] (PMID 35866996)

Effects on cell and tissue processes:
- 5'-fluoro-5'-deoxyadenosine results in decreased negative regulation of apoptotic process, in Colon, Cell Line, Tumor (PMID 35866996)
- [5'-fluoro-5'-deoxyadenosine results in decreased negative regulation of apoptotic process] which results in increased expression of CASP3 protein, in Colon, Cell Line, Tumor (PMID 35866996)
- [5'-fluoro-5'-deoxyadenosine results in decreased negative regulation of apoptotic process] which results in increased expression of CASP8 protein, in Colon, Cell Line, Tumor (PMID 35866996)
- [5'-fluoro-5'-deoxyadenosine results in decreased negative regulation of apoptotic process] which results in increased expression of CASP8 protein modified form, in Colon, Cell Line, Tumor (PMID 35866996)
- [5'-fluoro-5'-deoxyadenosine results in decreased negative regulation of apoptotic process] which results in increased expression of CASP9 protein modified form, in Colon, Cell Line, Tumor (PMID 35866996)
- [5'-fluoro-5'-deoxyadenosine results in decreased negative regulation of apoptotic process] which results in increased expression of TRP53 protein, in Colon, Cell Line, Tumor (PMID 35866996)
- 5'-fluoro-5'-deoxyadenosine results in increased negative regulation of cell population proliferation, in Colon, Cell Line, Tumor (PMID 35866996)
- pifithrin-beta inhibits the reaction [5'-fluoro-5'-deoxyadenosine results in increased negative regulation of cell population proliferation], in Colon, Cell Line, Tumor (PMID 35866996)
- 5'-fluoro-5'-deoxyadenosine results in decreased positive regulation of epithelial to mesenchymal transition, in Colon, Cell Line, Tumor (PMID 35866996)
- [5'-fluoro-5'-deoxyadenosine results in decreased positive regulation of epithelial to mesenchymal transition] which results in decreased expression of CD44 mRNA, in Colon, Cell Line, Tumor (PMID 35866996)
- [5'-fluoro-5'-deoxyadenosine results in decreased positive regulation of epithelial to mesenchymal transition] which results in decreased expression of ITGA5 mRNA, in Colon, Cell Line, Tumor (PMID 35866996)
- [5'-fluoro-5'-deoxyadenosine results in decreased positive regulation of epithelial to mesenchymal transition] which results in decreased expression of LAMA3 mRNA, in Colon, Cell Line, Tumor (PMID 35866996)
- [5'-fluoro-5'-deoxyadenosine results in decreased positive regulation of epithelial to mesenchymal transition] which results in decreased expression of LAMB1 mRNA, in Colon, Cell Line, Tumor (PMID 35866996)
- [5'-fluoro-5'-deoxyadenosine results in decreased positive regulation of epithelial to mesenchymal transition] which results in decreased expression of SPP1 mRNA, in Colon, Cell Line, Tumor (PMID 35866996)
- 5'-fluoro-5'-deoxyadenosine results in decreased positive regulation of mitotic cell cycle, in Colon, Cell Line, Tumor (PMID 35866996)
- [5'-fluoro-5'-deoxyadenosine results in decreased positive regulation of mitotic cell cycle] which results in decreased expression of CCNA2 protein, in Colon, Cell Line, Tumor (PMID 35866996)
- [5'-fluoro-5'-deoxyadenosine results in decreased positive regulation of mitotic cell cycle] which results in decreased expression of CDK2 protein, in Colon, Cell Line, Tumor (PMID 35866996)
